Possible Homo sapiens genes, matched automatically to the figure's text: IGLL1, RBM14

Caption: Acids/solvents producing pathway (A), amino acids producing pathway (B). The fold change (FC) value is indicated directly beside the gene ID of 12 h and 24 h respectively. Text in red and green represents the up-regulated and down-regulated genes, respectively. The blue dash box indicated the synthesis of acetyl-CoA from pyruvate. Detailed enzymes and their associated gene ID can be found in .
Paper: Transcriptional analysis of degenerate strain Clostridium beijerinckii DG-8052 reveals a pleiotropic response to CaCO3-associated recovery of solvent production. Shengyin Jiao, et al. Sci Rep. 2016;6:38818. PMC5155275, F5
Pathway figure: Transcriptional analysis of degenerate strain Clostridium beijerinckii DG-8052 reveals a pleiotropic response to CaCO3-associated recovery of solvent production
